EC 2.5.1.21: squalene synthase (BRENDA) (part 3 of 5)
Reaction: 2 (2E,6E)-farnesyl diphosphate + NAD(P)H + H+ = squalene + 2 diphosphate + NAD(P)+

Ichikawa, M.; Ohtsuka, M.; Ohki, H.; Haginoya, N.; Itoh, M.; Sugita, K.; Usui, H.; Suzuki, M.; Terayama, K.; Kanda, A. Discovery of novel tricyclic compounds as squalene synthase inhibitors (2012), Bioorg. Med. Chem., 20, 3072-3093.
Organisms: Rattus norvegicus
IC50: 0.00000051 mM for 2-(1-[2-[(4R,6S)-8-chloro-6-(2,3-dimethoxyphenyl)-4H,6H-pyrrolo[1,2-a][4,1]benzoxazepin-4-yl]ethyl]-1H-1,2,3-triazol-4-yl)acetic acid (pH 7.2-7.5, 37°C); 0.00000059 mM for 1-[2-[(4R,6S)-8-chloro-6-(2,3-dimethoxyphenyl)-4H,6H-pyrrolo[1,2-a][4,1]benzoxazepin-4-yl]ethyl]-1H-1,2,3-triazole-4-carboxylic acid (pH 7.2-7.5, 37°C); 0.00000068 mM for 2-[(1-[2-[(4R,6S)-8-chloro-6-(2,3-dimethoxyphenyl)-4H,6H-pyrrolo[1,2-a][4,1]benzoxazepin-4-yl]ethyl]-1H-1,2,3-triazol-4-yl)methoxy]acetic acid (pH 7.2-7.5, 37°C); 0.00000069 mM for 2-[(1-[2-[(4R,6S)-8-chloro-6-(2,3-dimethoxyphenyl)-4H,6H-pyrrolo[1,2-a][4,1]benzoxazepin-4-yl]ethyl]-1H-1,2,3-triazol-4-yl)methoxy]-2-methylpropanoic acid (pH 7.2-7.5, 37°C); 0.0000008 mM for 2-[(1-[3-[(4R,6S)-8-chloro-6-(2,3-dimethoxyphenyl)-4H,6H-pyrrolo[1,2-a][4,1]benzoxazepin-4-yl]propanoyl]-4-piperidinyl)oxy]acetic acid (pH 7.2-7.5, 37°C); 0.00000081 mM for 2-(1-[2-[(4R,6S)-8-chloro-6-(2,3-dimethoxyphenyl)-4H,6H-pyrrolo[1,2-a][4,1]benzoxazepin-4-yl]ethyl]-1H-1,2,3-triazol-5-yl)acetic acid (pH 7.2-7.5, 37°C); 0.00000085 mM for 3-(2-[2-[(4R,6S)-8-chloro-6-(2,3-dimethoxyphenyl)-4H,6H-pyrrolo[1,2-a][4,1]benzoxazepin-4-yl]ethyl]-2H-1,2,3,4-tetrazol-5-yl)propanoic acid (pH 7.2-7.5, 37°C); 0.00000089 mM for 2-[2-[(4R,6S)-8-chloro-6-(2,3-dimethoxyphenyl)-4H,6H-pyrrolo[1,2-a][4,1]benzoxazepin-4-yl]ethyl]-2H-1,2,3,4-tetrazol-5-carboxylic acid (pH 7.2-7.5, 37°C); 0.0000009 mM for 2-[(1-[3-[(4R,6S)-8-chloro-6-(2,3-dimethoxyphenyl)-4H,6H-pyrrolo[1,2-a][4,1]benzoxazepin-4-yl]propanoyl]-4-piperidinyl)methoxy]acetic acid (pH 7.2-7.5, 37°C); 0.0000011 mM for 2-(2-[2-[(4R,6S)-8-chloro-6-(2,3-dimethoxyphenyl)-4H,6H-pyrrolo[1,2-a][4,1]benzoxazepin-4-yl)ethyl]-2H-1,2,3,4-tetrazol-5-yl]acetic acid (pH 7.2-7.5, 37°C); 0.0000011 mM for 2-(2-[2-[(4R,6S)-8-chloro-6-(2,3-dimethoxyphenyl)-4H,6H-pyrrolo[1,2-a][4,1]benzoxazepin-4-yl]ethyl]-1H-1,2,3,4-tetrazol-5-yl)acetic acid (pH 7.2-7.5, 37°C); 0.0000011 mM for 2-(2-[2-[(4R,6S)-8-chloro-6-(2,3-dimethoxyphenyl)-4H,6H-pyrrolo[1,2-a][4,1]benzoxazepin-4-yl)ethyl]-2H-1,2,3,4-tetrazol-5-yl]-2-methylpropanoic acid (pH 7.2-7.5, 37°C); 0.0000013 mM for 2-(1-[2-[(4R,6S)-8-chloro-6-(2,3-dimethoxyphenyl)-4H,6H-pyrrolo[1,2-a][4,1]benzoxazepin-4-yl]acetyl]-4-piperidinyl)acetic acid (pH 7.2-7.5, 37°C); 0.0000013 mM for 2-(1-[2-[(4R,6S)-8-chloro-6-(2,3-dimethoxyphenyl)-4H,6H-pyrrolo[1,2-a][4,1]benzoxazepin-4-yl]ethyl]-1H-pyrazol-3-yl)acetic acid (pH 7.2-7.5, 37°C); 0.0000014 mM for (3S)-1-(3-((4R,6S)-8-chloro-6-(2,3-dimethoxyphenyl)-4H,6H-pyrrolo[1,2-a][4,1]benzoxazepin-4-yl)propanoyl)-3-piperidine carboxylic acid (pH 7.2-7.5, 37°C); 0.0000014 mM for 3-[(1-[3-[(4R,6S)-8-chloro-6-(2,3-dimethoxyphenyl)-4H,6H-pyrrolo[1,2-a][4,1]benzoxazepin-4-yl]propanoyl]-4-piperidinyl)oxy]propanoic acid (pH 7.2-7.5, 37°C); 0.0000016 mM for 2-[1,8-dichloro-6-(2,3-dimethoxyphenyl)-4H,6H-pyrrolo[1,2-a][4,1]benzoxazepin-4-yl]acetic acid (pH 7.2-7.5, 37°C); 0.0000016 mM for 4-[3-[(4R,6S)-8-chloro-6-(2,3-dimethoxyphenyl)-4H,6H-pyrrolo[1,2-a][4,1]benzoxazepin-4-yl]propanoyl]-2-morpholine carboxylic acid (pH 7.2-7.5, 37°C); 0.0000016 mM for 2-(1-[2-[(4R,6S)-8-chloro-6-(2,3-dimethoxyphenyl)-4H,6H-pyrrolo[1,2-a][4,1]benzoxazepin-4-yl]ethyl]-1H-pyrazol-5-yl)acetic acid (pH 7.2-7.5, 37°C); 0.0000017 mM for 2-[(1-[2-[(4R,6S)-8-chloro-6-(2,3-dimethoxyphenyl)-4H,6H-pyrrolo[1,2-a][4,1]benzoxazepin-4-yl]ethyl]-1H-1,2,3-triazol-4-yl)methoxy]-2-ethylbutanoic acid (pH 7.2-7.5, 37°C); 0.0000017 mM for 1-(2-[2-[(4R,6S)-8-chloro-6-(2,3-dimethoxyphenyl)-4H,6H-pyrrolo[1,2-a][4,1]benzoxazepin-4-yl]ethyl]-2H-1,2,3,4-tetrazol-5-yl)cyclopropanecarboxylic acid (pH 7.2-7.5, 37°C); 0.0000021 mM for 1-[2-[(4R,6S)-8-chloro-6-(2,3-dimethoxyphenyl)-4H,6H-pyrrolo[1,2-a][4,1]benzoxazepin-4-yl]ethyl]-1H-pyrazole-4-carboxylic acid (pH 7.2-7.5, 37°C); 0.0000022 mM for 1-(3-((4R,6S)-8-chloro-6-(2,3-dimethoxyphenyl)-4H,6H-pyrrolo[1,2-a][4,1]benzoxazepin-4-yl)propanoyl)-3-azetidine carboxylic acid (pH 7.2-7.5, 37°C); 0.0000022 mM for 2-(4-[3-[(4R,6S)-8-chloro-6-(2,3-dimethoxyphenyl)-4H,6H-pyrrolo[1,2-a][4,1]benzoxazepin-4-yl]propanoyl]-2-oxo-1-piperazinyl)acetic acid (pH 7.2-7.5, 37°C)
IC50: 0.0000023 mM for (3S)-1-[2-[(4R,6S)-8-chloro-6-(2,3-dimethoxyphenyl)-4H,6H-pyrrolo[1,2-a][4,1]benzoxazepin-4-yl]acetyl]-3-piperidinecarboxylic acid (pH 7.2-7.5, 37°C); 0.0000023 mM for 2-([2-[(4R,6S)-8-chloro-6-(2,3-dimethoxyphenyl)-4H,6H-pyrrolo[1,2-a][4,1]benzoxazepin-4-yl]acetyl]amino)acetic acid (pH 7.2-7.5, 37°C); 0.0000024 mM for 2-(1-[3-[(4R,6S)-8-chloro-6-(2,3-dimethoxyphenyl)-4H,6H-pyrrolo[1,2-a][4,1]benzoxazepin-4-yl]propanoyl]-4-piperidinyl)acetic acid (pH 7.2-7.5, 37°C); 0.0000025 mM for 2-[(2-[2-[(4R,6S)-8-chloro-6-(2,3-dimethoxyphenyl)-4H,6H-pyrrolo[1,2-a][4,1]benzoxazepin-4-yl]ethyl]-2H-1,2,3,4-tetrazol-5-yl)methoxy]-2-methylpropanoic acid (pH 7.2-7.5, 37°C); 0.0000027 mM for 2-(1-[2-[8-chloro-6-(2,3-dimethoxyphenyl)-4H,6H-pyrrolo[1,2-a][4,1]benzoxazepin-4-yl]acetyl]-4-piperidinyl)acetic acid (pH 7.2-7.5, 37°C); 0.0000029 mM for 3-([2-[(4R,6S)-8-chloro-6-(2,3-dimethoxyphenyl)-4H,6H-pyrrolo[1,2-a][4,1]benzoxazepin-4-yl]acetyl]amino)propionic acid (pH 7.2-7.5, 37°C); 0.0000031 mM for 3-[(4R,6S)-8-chloro-6-(2,3-dimethoxyphenyl)-4H,6Hpyrrolo[1,2-a][4,1]benzoxazepin-4-yl]propionic acid (pH 7.2-7.5, 37°C); 0.0000031 mM for 2-(1-[2-[(4R,6S)-8-chloro-6-(2,3-dimethoxyphenyl)-4H,6H-pyrrolo[1,2-a][4,1]benzoxazepin-4-yl]ethyl]-1H-pyrazol-4-yl)acetic acid (pH 7.2-7.5, 37°C); 0.0000033 mM for 2-[8-chloro-6-(2,3-dimethoxyphenyl)-4H,6H-pyrrolo[1,2-a][4,1]benzoxazepin-4-yl]acetic acid (pH 7.2-7.5, 37°C); 0.0000034 mM for 1-[2-[(4R,6S)-8-chloro-6-(2,3-dimethoxyphenyl)-4H,6H-pyrrolo[1,2-a][4,1]benzoxazepin-4-yl]acetyl]-4-piperidinecarboxylic acid (pH 7.2-7.5, 37°C); 0.000004 mM for 3-([2-[(4R,6S)-8-chloro-6-(2,3-dimethoxyphenyl)-4H,6H-pyrrolo[1,2-a][4,1]benzoxazepin-4-yl]acetyl]amino)benzoic acid (pH 7.2-7.5, 37°C); 0.0000043 mM for 2-(4-[2-[(4R,6S)-8-chloro-6-(2,3-dimethoxyphenyl)-4H,6H-pyrrolo[1,2-a][4,1]benzoxazepin-4-yl]acetyl]-1-piperazinyl)acetic acid (pH 7.2-7.5, 37°C); 0.000007 mM for 2-(1-(3-[(4R,6S)-8-chloro-6-(2,3-dimethoxyphenyl)-4H,6H-pyrrolo[1,2-a][4,1]benzoxazepin-4-yl]propanoyl)-3-azetidinyl)acetic acid (pH 7.2-7.5, 37°C); 0.0000076 mM for 2-[8-chloro-6-(2,3-dimethoxyphenyl)-1-(4-morpholinylmethyl)-4H,6H-pyrrolo[1,2-a][4,1]benzoxazepin-4-yl]acetic acid (pH 7.2-7.5, 37°C); 0.000052 mM for 2-[8-chloro-6-(2,3-dichlorobenzoyl)-4H,6H-pyrrolo[1,2-a][4,1]benzoxazepin-4-yl]acetic acid (pH 7.2-7.5, 37°C); 0.00022 mM for methyl 2-[8-chloro-6-(2,3-dimethoxyphenyl)-4H,6Hpyrrolo[1,2-a][4,1]benzoxazepin-4-yl]acetate (pH 7.2-7.5, 37°C); 0.00044 mM for 2-[8-chloro-6-(2,3-dihydro-1,4-benzodioxin-5-yl)-4H,6H-pyrrolo[1,2-a][4,1]benzoxazepin-4-yl]acetic acid (pH 7.2-7.5, 37°C); 0.00054 mM for 2-[8-chloro-6-(2,3-dimethoxyphenyl)-1-[(dimethylamino)methyl]-4H,6H-pyrrolo[1,2-a][4,1]benzoxazepin-4-yl]acetic acid (pH 7.2-7.5, 37°C); 0.0006 mM for 2-(1-[2-[(4S,6R)-8-chloro-6-(2,3-dimethoxyphenyl)-4H,6H-pyrrolo[1,2-a][4,1]benzoxazepin-4-yl]acetyl]-4-piperidinyl)acetic acid (pH 7.2-7.5, 37°C); 0.0006 mM for 2-[8-chloro-6-(1-naphthyl)-4H,6H-pyrrolo[1,2-a][4,1]benzoxazepin-4-yl]acetic acid (pH 7.2-7.5, 37°C)
Source tissue: hepatocyte (primary)
pH optimum: 7.2-7.5 (assay at)
Temperature optimum: 37 °C (assay at)

Sun, Y.; Zhao, Y.; Wang, L.; Lou, H.X.; Cheng, A.X. Cloning and expression analysis of squalene synthase, a key enzyme involved in antifungal steroidal glycoalkaloids biosynthesis from Solanum nigrum (2012), Drug Discov. Ther., 6, 242-248.
Organisms: Solanum nigrum
Function: metabolism (squalene synthase is a key enzyme involved in antifungal steroidal glycoalkaloids biosynthesis. Steroidal glycoalkaloids are a family of nitrogenous secondary metabolites acting as phytoalexins, e.g. gamma-solamargine and its aglycone solasodine from Solanum nigrum inhibiting hyphae formation of Fusarium oxysporum)
Expression: up-regulated (infectionn of the plants with Fusarium oxysporum induces the squalene synthase expression)
Source tissue: tissue real-time RTPCR expression analysis, the enzyme is expressed constitutively in all tested tissues, with the highest expression in stems; stem
Cloning: DNA and amino acid sequence determination and analysis, real-time RT-PCR expression analysis

Bhargava, P.; Kumar, K.; Chaudhaery, S.S.; Saxena, A.K.; Roy, U. Cloning, overexpression and characterization of Leishmania donovani squalene synthase (2010), FEMS Microbiol. Lett., 311, 82-92.
Organisms: Leishmania donovani, Leishmania donovani MHOM/IN/80/Dd8
Protein: Q257D4 [Leishmania donovani, Leishmania donovani MHOM/IN/80/Dd8]
Natural substrates and products: 2 (2E,6E)-farnesyl diphosphate + NADPH + H+ -> squalene + 2 diphosphate + NADP+ (overall reaction) [Leishmania donovani, Leishmania donovani MHOM/IN/80/Dd8]
Cofactors: NAD(P)H [Leishmania donovani]
Metals and ions: Mg2+ (required) [Leishmania donovani]
Inhibitors (-): Guanidinium chloride (loss of 86% activity at 0.3M GdmCl, 50% at 0.2 M) [Leishmania donovani]; Urea (loss of 81% activity at 2 M, 50% at 1 M) [Leishmania donovani]; zaragozic acid A (is a potent inhibitor of mammalian SSN and also a competitive inhibitor of recombinant Leishmania donovani SSN, 50% inhibition at 100 nM) [Leishmania donovani]
Ki: 0.000074 mM for zaragozic acid A (pH 7.4, 37°C) [Leishmania donovani]
KM: kinetics, recombinant LdSSN, overview [Leishmania donovani]; 0.0038 mM for (2E,6E)-farnesyl diphosphate (pH 7.4, 37°C) [Leishmania donovani]; 0.04323 mM for NADPH (pH 7.4, 37°C) [Leishmania donovani]
Function: metabolism (squalene synthase is a major enzyme in the sterol biosynthetic pathway) [Leishmania donovani]; physiological function (squalene synthase catalyses an unusual head-to-head reductive dimerization of two molecules of farnesyl-pyrophosphate in a two-step reaction to form squalene) [Leishmania donovani]
Subunits: sequence comparison, overview [Leishmania donovani]
pH optimum: 7.4 [Leishmania donovani]
pH range: 6-9 (activity range, over 90% of maximal activity at pH 7.0-8.0, 30% at pH 6.0, 20% at pH 9.0) [Leishmania donovani]
Temperature optimum: 37 °C [Leishmania donovani]
Temperature range: 30-45 °C (83% and 88% activity at a temperature of 30°C and 45°C) [Leishmania donovani]
Thermal stability: 60 °C (purified recombinant enzyme, pH 7.4, loss of 85% activity) [Leishmania donovani]
Cloning: LdSSN DNA and amino acid sequence determination and analysis, sequence comparison, phylogenetic analysis, expression as C-terminally His6-tagged protein in Escherichia coli strain BL21 (DE3) [Leishmania donovani]
Purification: recombinant His6-tagged LdSSN from Escherichia coli strain BL21(DE3) by anion exchange chromatography, nickel affinity chrmatography is not successful [Leishmania donovani]
Application: drug development (LdSSN is a potential drug target for visceral leishmaniasis) [Leishmania donovani]
Names used: SSN [Leishmania donovani]

Liu, C.I.; Jeng, W.Y.; Chang, W.J.; Ko, T.P.; Wang, A.H. Binding modes of zaragozic acid A to human squalene synthase and staphylococcal dehydrosqualene synthase (2012), J. Biol. Chem., 287, 18750-18757.
Organisms: Homo sapiens
Reaction and mechanism: 2 (2E,6E)-farnesyl diphosphate + NAD(P)H + H+ = squalene + 2 diphosphate + NAD(P)+ (overall reaction, reaction mechanism, overview)
Substrates and products: 2 (2E,6E)-farnesyl diphosphate -> diphosphate + presqualene diphosphate; 2 (2E,6E)-farnesyl diphosphate + NADPH + H+ -> squalene + 2 diphosphate + NADP+ (overall reaction); presqualene diphosphate + NADPH + H+ -> squalene + diphosphate + NADP+
Cofactors: NADPH (region IV of SQS may constitute a functional NADPH binding site)
Inhibitors (-): zaragozic acid A (enzyme binding induces a local conformational change in the substrate binding site, and its C-6 acyl group also extends over to the cofactor binding cavity, enzyme-inhibitor binding structure and thermodynamics, detailed overview)
Function: malfunction (modifications in region IV prevents SQS from undergoing the second half-reaction, indicating that this region may reasonably constitute a functional NADPH binding site); metabolism (squalene synthase catalyzes the committed step of sterol synthesis)
Localisation: endoplasmic reticulum
Crystal structure: purified recombinant truncated detagged SQS(31-370) in complex with inhibitor zaragozic acid A, vapour diffusion, mixing an equal volume of protein solution containing 15 mg/ml protein with precipitating solution containing 20% PEG2K-MME, 0.01 M NiCl2, 0.1 M Tris, pH 8.5, 1.4 M sodium citrate tribasic dehydrate, 0.1 M Na-HEPES, pH 7.5, 2 M K2HPO4/NaH2HPO4, pH 6.5, room temperature, X-ray diffraction structure determination and analysis, molecular replacement
Cloning: gene fragment SQS(31-370) as N-terminally His6-tagged protein containing a thrombin cleavage site in Escherichia coli strain BL21(DE3)
Purification: recombinant truncated N-terminally His6-tagged SQS(31-370) from Escherichia coli strain BL21(DE3), the tag is cleaved off by thrombin
Application: medicine (squalene synthase is a potential target for antilipogenic and antiinfective therapies)
Names used: SQS

Grover, A.; Samuel, G.; Bisaria, V.S.; Sundar, D. Enhanced withanolide production by overexpression of squalene synthase in Withania somnifera (2013), J. Biosci. Bioeng., 115, 680-685.
Organisms: Withania somnifera
Function: enzyme overexpression leads a significant 4fold enhancement in squalene synthase activity and 2.5fold enhancement in withanolide A content, transformed cell suspension cultures also produce withaferin A, which is absent in the non-transformed cell cultures
Source tissue: cell suspension culture; leaf; seedling; shoot
Cloning: cloning in Escherichia coli strain DH5alpha, overexpression of the endogenoous gene encoding squalene synthase in Withania somnifera via transfection with Agrobacterium tumefaciens strain GV3101 using binary vector pBI121

Gupta, N.; Sharma, P.; Santosh Kumar, R.J.; Vishwakarma, R.K.; Khan, B.M. Functional characterization and differential expression studies of squalene synthase from Withania somnifera (2012), Mol. Biol. Rep., 39, 8803-8812.
Organisms: Withania somnifera
Protein: SQS (H9L9T8) (WsSQS; genes WsSQS1and WsSQS2)
Natural substrates and products: 2 (2E,6E)-farnesyl diphosphate -> diphosphate + presqualene diphosphate; 2 (2E,6E)-farnesyl diphosphate + NADPH + H+ -> squalene + 2 diphosphate + NADP+ (overall reaction); presqualene diphosphate + NADPH + H+ -> squalene + diphosphate + NADP+
Cofactors: NADPH
Metals and ions: Mg2+ (required, the catalytic site is composed of the large central cavity formed by antiparallel alpha helices with two aspartate rich regions (DXXXD) on opposite walls, these residues are considered to play roles in binding of prenyl phosphates by binding Mg2+ ions)
Function: metabolism (squalene synthase is a key enzyme in the regulation of isoprenoid biosynthesis and is important in the withanolides biosynthesis pathway, overview); the catalytic site is composed of the large central cavity formed by antiparallel alpha helices with two aspartate rich regions (DXXXD) on opposite walls, these residues are considered to play roles in binding of prenyl phosphates by binding Mg2+ ions
Source tissue: leaf (higher SQS comtent in younger than in mature leaves); quantitative real-time PCR tissue expression analysis, overview. WsSQS expresses more in young leaves than mature leaves, stem and root; root; stem
Subunits: x * 43000, recombinant C-terminally truncated, His6-tagged WsSQS1and WsSQS2, SDS-PAGE
Molecular weight: 43000 Da (x * 43000, recombinant C-terminally truncated, His6-tagged WsSQS1and WsSQS2, SDS-PAGE)
pH optimum: 8 (assay at)
Temperature optimum: 30 °C (assay at)
Cloning: genes WsSQS1and WsSQS2, DNA and amino acid sequence determination and analysis, phylogenetic tree, quantitative real-time PCR tissue expression analysis, expression as soluble recombinant enzymes with 24 hydrophobic amino acids deleted from the C-terminus and expressed as His6-tagged proteins in Escherichia coli
Purification: recombinant His6-tagged WsSQS1and WsSQS2 proteins from Escherichia coli by nickel affinity chromatgraphy
Names used: SQS

Kalra, S.; Kumar, S.; Lakhanpal, N.; Kaur, J.; Singh, K. Characterization of Squalene synthase Gene from Chlorophytum borivilianum (Sant. and Fernand.) (2013), Mol. Biotechnol., 54, 944-953.
Organisms: Chlorophytum borivilianum
Protein: I6Z427 (gene CbSqS)
Metals and ions: Mg2+ (the aspartate side chains are involved in binding multiple Mg2? ions that stabilize binding of diphosphate groups in the substrate)
Function: metabolism (squalene synthase is the key enzyme of saponin biosynthesis pathway); the substrate binding site is present at the core region of the enzyme structure. The predicted active site involves Phe 204, Leu 205, Gln 206, Thr 208, Asn 209, Ala 293, and Leu 297. The aspartate side chains are involved in binding multiple Mg2+ ions that stabilize binding of diphosphate groups in the substrate.
Source tissue: leaf; SqS expression is 14.3% higher in leaves compared to roots, semi-quantitative RT-PCR expression analysis, ovverview. CbSqS shows distinct pattern of expression in leaf and root tissues; root; stem
Subunits: x * 46000, about, sequence calculation, x * 40000-50000, recombinant enzyme, SDS-PAGE; sequence comparisons with other squalene synthases, analysis of reuired structure motifs, three-dimensional structure model, structure-function relationship, overview
Molecular weight: 46000 Da (x * 46000, about, sequence calculation, x * 40000-50000, recombinant enzyme, SDS-PAGE)
pI: 6.64 (sequence calculation)
Cloning: gene CbSqS, DNA and amino acid sequence determination and analysis, phylogenetic analysis, expression in Escherichia coli strain M15
Names used: SQS

Kim, Y.S.; Cho, J.H.; Park, S.; Han, J.Y.; Back, K.; Choi, Y.E. Gene regulation patterns in triterpene biosynthetic pathway driven by overexpression of squalene synthase and methyl jasmonate elicitation in Bupleurum falcatum (2011), Planta, 233, 343-355.
Organisms: Bupleurum falcatum
Protein: SS1 (Q32R64) (gene BfSS1)
Function: metabolism (squalene synthase catalyzes the first enzymatic step of the central isoprenoid pathway in sterol and triterpenoid biosynthesis); methyl jasmonate, abscisic acid, and ethephon induce the accumulation of BfSS1 mRNA, overexpression of the BfSS1 gene in the sense orientation in Bupleurum falcatum increases the mRNA accumulation of downstream genes such as squalene epoxidase and cycloartenol synthase but decreases the mRNA levels of beta-amyrin synthase, a triterpene synthase mRNA. Methyljasmonate treatment of transgenic roots overexpressing BfSS1 in the sense orientation fails to stimulate beta-amyrin synthase mRNA accumulation but still enhances saikosaponin and phytosterol production; physiological function (squalene synthase functions as a key regulator in channeling the carbon flux into both the primary and secondary metabolite branches, and squalene synthase may play a regulatory role in directing triterpene intermediates and sterol pathways)
Expression: up-regulated (BfSS1 mRNA accumulates ubiquitously in plant organs and markedly increases in roots after treatment with methyl jasmonate, abscisic acid, and ethephon)
Source tissue: root
Variants: expression in sense and antisense orientation, phenotypes, overview
Subunits: x * 47000, about, sequence calculation
Molecular weight: 47000 Da (x * 47000, about, sequence calculation)
Cloning: gene BfSS1, overexpression in Bupleurum falcatum using transfection via Agrobacterium tumefaciens strain GV3101

Ginzberg, I.; Thippeswamy, M.; Fogelman, E.; Demirel, U.; Mweetwa, A.M.; Tokuhisa, J.; Veilleux, R.E. Induction of potato steroidal glycoalkaloid biosynthetic pathway by overexpression of cDNA encoding primary metabolism HMG-CoA reductase and squalene synthase (2012), Planta, 235, 1341-1353.
Organisms: Solanum tuberosum, Solanum tuberosum Desiree
Protein: PSS1 (Q9XJ31) (gene PSS1; clone 8380-1) [Solanum tuberosum, Solanum tuberosum Desiree]
Natural substrates and products: 2 (2E,6E)-farnesyl diphosphate + NADPH + H+ -> squalene + 2 diphosphate + NADP+ (overall reaction) [Solanum tuberosum, Solanum tuberosum Desiree]
Cofactors: NADPH [Solanum tuberosum]
Cloning: clone 8380-1, gene PSS1, DNA and amino acid sequence determination and analysis, overexpression in Solanum tuberosum plants, only four of 12 SQS-transgenics have greater steroidal glycoalkaloid levels than control, quantitative real-time PCR expression analysis [Solanum tuberosum]
Names used: SQS1 [Solanum tuberosum]; squalene synthase 1 [Solanum tuberosum]

Liu, C.I.; Jeng, W.Y.; Chang, W.J.; Shih, M.F.; Ko, T.P.; Wang, A.H. Structural insights into the catalytic mechanism of human squalene synthase (2014), Acta Crystallogr. Sect. D, 70, 231-241.
Organisms: Homo sapiens
Protein: FDFT1 (P37268)
Natural substrates and products: 2 (2E,6E)-farnesyl diphosphate -> diphosphate + presqualene diphosphate (first half-reaction); 2 (2E,6E)-farnesyl diphosphate + NADPH + H+ -> squalene + 2 diphosphate + NADP+; the catalytic process involves two reactions: firstly, two FPP molecules are condensed to form presqualene diphosphate (PSPP), an intermediate with a cyclopropane C1'-C2-C3 ring structure, and secondly, PSPP undergoes a NADPH-dependent rearrangement and reduction to generate the end product squalene; presqualene diphosphate + NADPH + H+ -> squalene + diphosphate + NADP+ (second half reaction)
Substrates and products: 2 (2E,6E)-farnesyl diphosphate + NADPH + H+ -> squalene + 2 diphosphate + NADP+ (overall reaction, the enzyme catalyzes the two-step reductive head-to-head condensation of two molecules of farnesyl pyrophosphate to form squalene using presqualene diphosphate (PSPP) as an intermediate); catalytic mechanism, overview
Cofactors: NADPH (dependent on, NADPH-binding residues and modeling, overview)
Metals and ions: Mg2+ (the enzyme requires either Mg2+ or Mn2+ as metal cofactor); Mn2+ (the enzyme requires either Mg2+ or Mn2+ as metal cofactor); squalene synthase is a divalent metal-ion-dependent enzyme
KM: steady-state kinetics
Function: metabolism (four major steps - substrate binding, condensation, intermediate formation and translocation - of the ordered sequential mechanisms involved in the 1'-1 isoprenoid biosynthetic pathway); determination and analysis of human SQS and its mutants in complex with several substrate analogues and intermediates coordinated with Mg2+ or Mn2+, SQS active analysis, overview
Variants: F288A (site-directed mutagenesis, structure comparison with bound metals and reaction intermediate PSPP compared to the wild-type enzyme); F288L (site-directed mutagenesis, structure comparison with bound metals and reaction intermediate PSPP compared to the wild-type enzyme); Y73A (site-directed mutagenesis, structure comparison with bound metals and reaction intermediate PSPP compared to the wild-type enzyme)
Crystal structure: purified recombinant wild-type and mutant enzymes in complex with Mg2+ and/or farnesyl diphosphate or presqualene diphosphate, respectively, mixing equal volumes of protein solution, containing 10 mg/ml protein and 3 mM substrate or 1 mM intermediate, with or without 1 mM Mg2+, with precipitant solution (form I: 20% PEG 2000 MME, 0.01 M NiCl2, 0.1 M Tris, pH 8.5 and form II: 1.4 M sodium citrate tribasic dehydrate, 0.1 M Na HEPES, pH 7.5; form III, 2 M K2HPO4/NaH2PO4, pH 6.5) at 25°C, X-ray diffraction structure determination and analysis at 1.75-2.35 A resolution, modelling
Cloning: gene hSQS, recombinant expression of His-tagged wild-type and mutant enzymes in Escherichia coli strain BL21 (DE3)
Purification: recombinant His-tagged wild-type and mutant enzymes from Escherichia coli strain BL21 (DE3) by nickel affinity chromatography, the N-terminal His-tag is then cleaved using thrombin and removed using nickel affinity chromatography
Names used: SQS

Shiuan, D.; Chen, Y.H.; Lin, H.K.; Huang, K.J.; Tai, D.F.; Chang, D.K. Discovering peptide inhibitors of human squalene synthase through screening the phage-displayed cyclic peptide c7c library (2016), Appl. Biochem. Biotechnol., 179, 597-609.
Organisms: Homo sapiens
Protein: FDFT1 (P37268)
Natural substrates and products: 2 (2E,6E)-farnesyl diphosphate + NADPH + H+ -> squalene + 2 diphosphate + NADP+
Cofactors: NADPH (dependent on)
Inhibitors (-): BPH-701 (about 60% inhibition at 0.005 mM); CHQHNSMYC (an ennea-peptide, slight inhibition); CKTE (a tetrapeptide); CKTENMQSC (an ennea-peptide); CLGV (a tetrapeptide); CLGVHSSSC (an ennea-peptide); CLSPHSMFC (an ennea-peptide); CP-320473; CP-424677; CP-458003; CPWW (a tetrapeptide); CQMHQLSSC (an ennea-peptide); CSGMKTTGC (an ennea-peptide); CSTLKVATC (an ennea-peptide); CSTPWHQWC (an ennea-peptide); CTVNWYPLC (an ennea-peptide); KTTG (a tetrapeptide); LSPH (a tetrapeptide); discovering peptide inhibitors of human squalene synthase through screening the phage-displayed cyclic peptide c7c library, molecular modelling and ADMET predictions of the selected peptides, using the crystal structure PDB 1EZF, a homo-trimer protein complex (with inhibitors CP-320473, CP-458003 and CP-424677), as the target, overview. The inhibitory peptides have potentials to develop cholesterol-lowering therapeutics. The ligand-protein interaction analysis also reveals that the inner hydrophobic pocketis a critical site of human enzyme for inhibition. No binding of peptide CPWWYGPWC. Cytotoxicity effects of different inhibitors, and protein-ligand interaction analysis, overview; SMFC (a tetrapeptide); SPHS (a tetrapeptide, slight inhibition); TAK-475; WHQW (a tetrapeptide); YGPW (a tetrapeptide)
IC50: 0.064 mM for CLSPHSMFC (pH and temperature not specified in the publication); 0.076 mM for SMFC (pH and temperature not specified in the publication); 0.087 mM for CKTE (pH and temperature not specified in the publication); 0.09 mM for WHQW (pH and temperature not specified in the publication)
Function: physiological function (squalene synthase is the rate-limiting enzyme located at the downstream of cholesterol synthesis pathway)
Cloning: gene hSQS, recombinant enzyme expression in Escherichia coli strain BL21 (DE3)
Application: drug development (the enzyme is a target for development of next-generation hypocholesterolemia drugs)
Names used: hSQS

Linscott, K.B.; Niehaus, T.D.; Zhuang, X.; Bell, S.A.; Chappell, J. Mapping a kingdom-specific functional domain of squalene synthase (2016), Biochim. Biophys. Acta, 1861, 1049-1057.
Organisms: Arabidopsis thaliana, Botryococcus braunii, Homo sapiens, Saccharomyces cerevisiae
Protein: gene SQS [Arabidopsis thaliana]; BSS (Q9SDW9) (gene BSS) [Botryococcus braunii]; FDFT1 (P37268) (gene SQS or FDFT1) [Homo sapiens]; SQS1 (P53866) (gene erg9 or SQS1) [Saccharomyces cerevisiae]
Inhibitors (-): overexpression of the enzyme's C-terminal domain containing a hinge domain from fungi, not from animals or plants, leads to growth inhibition of wild-type yeast [Saccharomyces cerevisiae]
Function: metabolism (squalene synthase catalyzes the first committed step in sterol biosynthesis) [Arabidopsis thaliana, Botryococcus braunii, Homo sapiens]; metabolism (squalene synthase catalyzes the first committed step in sterol biosynthesis, role of squalene synthase in the ergosterol biosynthetic pathway of budding yeast, overview) [Saccharomyces cerevisiae]; the hinge domain plays an essential functional role, such as assembly of ergosterol multi-enzymecomplexes in fungi [Saccharomyces cerevisiae]; physiological function (the catalytic domain performs the head-to-head dimerization of two molecules of farnesyl diphosphate to form squalene, a 30 carbon isoprenoid oxidized by squalene monooxygenase (Erg1) and cyclized by lanosterol synthase) [Saccharomyces cerevisiae]
Localisation: endoplasmic reticulum membrane (squalene synthase consists of both an N-terminal catalytic domain and a C-terminal domain tethering the enzyme to the endoplasmic reticulum membrane) [Arabidopsis thaliana, Botryococcus braunii, Homo sapiens]; endoplasmic reticulum membrane (squalene synthase consists of both an N-terminal catalytic domain and a C-terminal domain which consists of a hinge region and a membrane spanning helix responsible for tethering the enzyme to the cytosolic face of the endoplasmic reticulum) [Saccharomyces cerevisiae]
Subunits: squalene synthase consists of both an N-terminal catalytic domain and a C-terminal domain tethering the enzyme to the endoplasmic reticulum membrane [Arabidopsis thaliana, Botryococcus braunii, Homo sapiens, Saccharomyces cerevisiae]
Cloning: gene BSS, recombinant enzyme expression in an enzyme-deficient SQS-knockout Saccharomyces cerevisiae DELTAerg9 strain, the enzyme can partially complement the knockout mutation when the gene is weakly expressed, but when highly expressed, the non-fungal squalene synthase cannot complement the yeast mutation and instead leads to the accumulation of a toxic intermediate(s) as defined by mutations of genes downstream in the ergosterol pathway [Botryococcus braunii]; gene erg9, recombinant expression in enzyme-deficient SQS-knockout Saccharomyces cerevisiae DELTAerg9 strain, the endogenous enzyme partially complements the knockout mutation, restoration of the complete complementation phenotype is mapped to a 26-amino acid hinge region linking the catalytic and membrane-spanning domains specific to fungal squalene synthases [Saccharomyces cerevisiae]; gene SQS, recombinant enzyme expression in an enzyme-deficient SQS-knockout Saccharomyces cerevisiae DELTAerg9 strain, the enzyme can partially complement the knockout mutation when the gene is weakly expressed, but when highly expressed, the non-fungal squalene synthase cannot complement the yeast mutation and instead leads to the accumulation of a toxic intermediate(s) as defined by mutations of genes downstream in the ergosterol pathway [Arabidopsis thaliana, Homo sapiens]
Names used: SQS [Arabidopsis thaliana, Botryococcus braunii, Homo sapiens, Saccharomyces cerevisiae]

Ohtake, K.; Saito, N.; Shibuya, S.; Kobayashi, W.; Amano, R.; Hirai, T.; Sasaki, S.; Nakano, C.; Hoshino, T. Biochemical characterization of the water-soluble squalene synthase from Methylococcus capsulatus and the functional analyses of its two DXXD(E)D motifs and the highly conserved aromatic amino acid residues (2014), FEBS J., 281, 5479-5497.
Organisms: Methylococcus capsulatus
Protein: sqs (Q60AN4) (gene SQS)
Natural substrates and products: 2 (2E,6E)-farnesyl diphosphate + NADPH + H+ -> squalene + 2 diphosphate + NADP+
Substrates and products: 2 (2E,6E)-farnesyl diphosphate + NADPH + H+ -> squalene + 2 diphosphate + NADP+ (specific for, the enzyme catalyzes a head-to-head condensation reaction (1'-2,3-linked) between two molecules of farnesyl diphosphate (C15) forms a cyclopropylcarbinyl intermediate, presqualene diphosphate. The subsequent conversion of presqualene diphosphate to squalene involves an extensive rearrangement of the carbon skeleton and an NADPH-dependent reduction reaction)
Cofactors: NADPH (specific for)
Metals and ions: Mg2+ (required, best at 1,25 mM); Mn2+ (activates 40% compared to Mg2+ at 1,25 mM)
Activators (+): DTT (activates, best at 10 mM)
Inhibitors (-): BPH-652 (a phosphonosulfonate, binding structure); Farnesyl methylenediphosphonate (a substrate analogue, potent enzyme inhibition); evaluation of the structure of substrate/inhibitor-binding sites via homology modeling, overview. Supplementation of any type of detergent inhibits the enzyme activity during purification; zaragozic acid (competitive type of inhibition)
KM: Michaelis-Menten kinetic analysis; 0.0134 mM for (2E,6E)-farnesyl diphosphate (pH 8.0, 33°C, recombinant enzyme); 0.095 mM for NADPH (pH 8.0, 33°C, recombinant enzyme)
kcat: 0.478 s-1 for NADPH (pH 8.0, 33°C, recombinant enzyme); 0.478 s-1 for (2E,6E)-farnesyl diphosphate (pH 8.0, 33°C, recombinant enzyme)
kcat/KM: 35.05 mM-1 s-1 for (2E,6E)-farnesyl diphosphate (pH 8.0, 33°C, recombinant enzyme)
Function: functional analyses of the enzyme's two DXXD(E)D motifs and the highly conserved aromatic amino acid residues, kinetic analysis and reaction mechanism, overview. The potential active-site residues 58DXX61E62D (S1 site) and 213DXX216D217D (S2 site) are assumed to be involved in the binding of the substrate farnesyl diphosphate through the Mg2+ ion. The S1 site and the two basic residues R55 and K212 are responsible for the binding of farnesyl diphosphate
Variants: D58E (site-directed mutagenesis of the DXXED motif (S1 site), almost inactive mutant); D58L (site-directed mutagenesis of the DXXED motif (S1 site), almost inactive mutant); D58N (site-directed mutagenesis of the DXXED motif (S1 site), almost inactive mutant); D62E (site-directed mutagenesis of the DXXED motif (S1 site), the mutant shows 85% reduced activity compared to the wild-type); D62L (site-directed mutagenesis of the DXXED motif (S1 site), almost inactive mutant); D62N (site-directed mutagenesis of the DXXED motif (S1 site), almost inactive mutant); E61D (site-directed mutagenesis of the DXXED motif (S1 site), almost inactive mutant); E61L (site-directed mutagenesis of the DXXED motif (S1 site), almost inactive mutant); E61Q (site-directed mutagenesis of the DXXED motif (S1 site), almost inactive mutant); R55H (site-directed mutagenesis of the DXXED motif (S1 site), almost inactive mutant); R55I (site-directed mutagenesis of the DXXED motif (S1 site), inactive mutant); R55K (site-directed mutagenesis of the DXXED motif (S1 site), the mutant shows 96% reduced activity compared to the wild-type)
pH optimum: 8 (assay at)
pH range: 6-10.5 (activity range, profil overview)
Temperature optimum: 33 °C (assay at)
Temperature range: 10-55 °C (activity range, profil overview)
Cloning: gene SQS, recombinant expression of soluble His-tagged enzyme in Escherichia coli
Purification: recombinant soluble His-tagged enzyme from Escherichia coli by nickel affinity chromatography, supplementation of any type of detergent inhibits the enzyme activity
Names used: SQS